MNXR156140: Endotoxin Synthesis lipid A Structures

Reaction: 313.3 Core oligosaccharide lipid A with 1' diphosphate [side 1] + 50 Core oligosaccharide lipid A with laurate [side 1] + 626.7 Core oligosaccharide lipid A [side 1] = 313.3 Core oligosaccharide lipid A with 1' diphosphate [side 2] + 50 Core oligosaccharide lipid A with laurate [side 2] + 626.7 Core oligosaccharide lipid A [side 2]
Mass and charge balanced. Transport between compartments.
Compounds:
- Core oligosaccharide lipid A with 1' diphosphate (MNXM1092724; biggM:colipaF)
- Core oligosaccharide lipid A with laurate (MNXM148996; biggM:colipaB)
- Core oligosaccharide lipid A (MNXM47647; biggM:colipa), C176H307N2O100P4, charge -7, SMILES CCCCCCCCCCCCCC(=O)OC(CCCCCCCCCCC)CC(=O)OC1C(NC(=O)CC(CCCCCCCCCCC)OC(=O)CCCCCCCCCCC)C(OCC2OC(OP(=O)([O-])O)C(NC(=O)CC(O)CCCCCCCCCCC)C(OC(=O)CC(O)CCCCCCCCCCC)C2O)OC(COC2(C(=O)[O-])CC(OC3(C(=O)[O-])CC(OC4(C(=O)[O-])CC(O)C(O)C(C(O)CO)O4)C(OC4OC(C)C(O)C(O)C4O)C(C(O)CO)O3)C(OC3OC(C(O)CO)C(OP(=O)([O-])O)C(OC4OC(C(O)COC5OC(C(O)CO)C(O)C(O)C5O)C(OP(=O)([O-])O)C(OC5OC(COC6OC(CO)C(O)C(O)C6O)C(O)C(OC6OC(CO)C(O)C(O)C6OC6OC(COC7OC(C(O)CO)C(O)C(O)C7O)C(O)C(O)C6O)C5O)C4O)C3O)C(C(O)CO)O2)C1OP(=O)([O-])O

The same reaction in each source database:
- BiGG EDTXSCOF (Endotoxin Synthesis lipid A Structures): 0.6267 Core oligosaccharide lipid A [model boundary] + 0.05 Core oligosaccharide lipid A with laurate C159H256N2O88P4 [model boundary] + 0.3133 Core oligosaccharide lipid A with 1' diphosphate  C161H260N2O91P5 [model boundary] = 0.6267 Core oligosaccharide lipid A [periplasm] + 0.05 Core oligosaccharide lipid A with laurate C159H256N2O88P4 [periplasm] + 0.3133 Core oligosaccharide lipid A with 1' diphosphate  C161H260N2O91P5 [periplasm]
